Altered, Neuroanatomy leads to Altered, Neurophysiology
Key event relationship 203, AOP-Wiki
Upstream event: Altered, Neuroanatomy
Downstream event: Altered, Neurophysiology

Part of:
- XX Inhibition of Sodium Iodide Symporter and Subsequent Adverse Neurodevelopmental Outcomes in Mammals (AOP 65)

Description:
Synaptic transmission and plasticity require the integrity of the anatomical substrate. The connectivity of axons emanating from one set of cells to synapse on the dendrties of the receiving cells must be intact for effective communication between neurons to be possible. Changes in the placement of cells within the network due to delays in neuronal migration, the absence of a full proliferation of dendritic arbors and spine upon which synaptic contacts are made, and the lagging of transmission of electrical impulses due to insufficient myelination will individually and cumulatively impair synaptic function. These anatomical alterations are among a host of many structural anomolies reported in various regions of the brain following severe developmental hypothyroidism. Although the primary evidence of synaptic transmission impairments in hypothyroid models have been limited to hippocampus, it is assumed that the role TH play in these processes is likely similar across different brain regions.

Weight of evidence:
The weight of evidence supporting the relationship between structural abnormalities in brain induced by thyroid hormone insufficiency and altered synaptic function is moderate. Functional change as exemplified by alterations in synaptic transmission may be more easily detected that structural abnormalities. What is less than clear is the exact alignment between the neuroanatomical effects that have been identified with developmental hypothyroidism and the neurophysiological characteristics that have been described in hippocampus.

Biological plausibility:
The biological plausibility of the known effects of TH insufficiency on brain structure having an impact on synaptic function and plasticity in brain is strong. Reductions in myelination of axons, cell number, dendritic arborization, synaptogenesis have been described in models of severe hormone deprivation. Because synaptic transmission relies on the integrity of contacts and the reilability of electical and chemical transmission between pre- and post-synaptic neurons, it is well accepted that interference on the anatomical levels will very much impact the functional output on the neurophysiological level.

Empirical evidence:
Most of the information on developmental hypothyroidism and altered synaptic function has been provided by study of the hippocampus. Within the hippocampus, area CA1 has been investigated primarily with in vitro techniques, harvesting slices of hippocampus from exposed animals an measuring synaptic function across the Shaeffer Collateral-pyramidal cell synapse (Vara et al., Sui and Gilbert, 2003). Pyramidal neurons of hypothyroid animals have fewer synapses and an impoverished dendritic arbor (Rami et al., 1986; Madeira et al., 1992). The other major region in hippocampus investigated in hpothyroid models is the perforant path-dentate gyrus synapse (Gilbert, 2011).
Granule cells are the principal cell type of the dentate gyrus and receive input from cortical neurons of the entorhinal cortex. TPO inhibitors like PTU and MMI decrease the volume of the granule cell layer, the density of cells within the layer, and estimates of total granule cell number (Madeira et al. 1991). Migration of granule cells from the proliferative zone to the granule cell layer is retarded by thyroid deficiency as is dendritic arborization and synaptogenesis assessed by immunohistochemistry for the synaptic protein, synaptophysin (Rami et al. 1986; Dong et al., 2013).
In models of severe hormone insufficiency, synaptic transmission in both hippocampal subfields is dramatically compromised.
Excitatory synaptic function is disrupted in area CA1 of slices taken from hypothyroid animals in the preweaning period (Vara et al., 2002; Sui and Gilbert 2003; Gilbert 2004; Dong et al., 2007). These changes in synaptic transmission are permanent as deficiencies are also evident in slices from adult animals exposed developmentally but tested following return to euthyroidism (Gilbert 2003; Sui et al. 2005). Reductions in the expression of synaptic proteins are associated with these deficites in synaptic transmission (Dong et al., 2013). Expression of the calcium-binding protein, parvalbumin, is reduced in the hippocampus and cortex of PTU-exposed rats and associated with reductions in paired pulse depression in hippocampus, a measure of synaptic inhibition (Gilbert et al., 2007; Berbel et al., 1998). Induction of hypothyroid state in the adult animals does not induce these changes in synaptic function (Gilbert et al., 2007; Sanchez-Heurta et al., 2014).
Deficits in synaptic plasticity in area CA1 have also been reported following developmental TH insufficiency induced by TPO inhibitors by a number of laboratories (Opazo et al., 2008; Dong et al., 2005; Sui and Gilbert, 2003).
In the dentate gyrus, most investigations have been performed in intact animals and as such examined primarily in adult offspring of hypothyroid dams. Suppression of excitatory and inhibitory synaptic function and deficits in synaptic plasticity have been demonstrated (Gilbert, 2003; 2011; Gilbert and Sui, 2006; Gilbert et al., 2007).
Evidence of temporal concordance for antomical and neurophysiological deficits induced by TPO inhibition derives from reports of dose-dependent declines in synaptic function with moderate decreases in hormones during development (Gilbert, 2011) and the absence of similar deficiencies when hormone reductions occur in adulthood (Gilbert et al., 2007; Sanchez-Huerta et al., 2014).

Uncertainties and inconsistencies:
The uncertainties that exist in the relationship between altered neuroanatomy and altered neurophysiology include the exact way in which a change in cell number, degree of myelination, reduced dendritric arborization and synaptogenesis may express itself neurophysiologically. Dose-dependent reductions in synaptic function in hippocampus have been demonstrated in models of moderate degrees of hormone reduction, but studies of the anatomical integrity of the specific cell populations examined electrophysiologically have largely been evaluated in models of severe hypothyroidism and often in brain regions distinct form the hippocampus.

Quantitative understanding:
There are insufficient data available to describe the quantitative linkages between altered neuroanatomy and deficits in synaptic transmission and plasticity.

References:
Berbel P, et al. Distribution of parvalbumin immunoreactivity in the neocortex of hypothyroid adult rats. Neurosci Lett 1996, 204(1-2), 65-68.
Dong, J., H. Yin, et al. (2005). Congenital iodine deficiency and hypothyroidism impair LTP and decrease C-fos and C-jun expression in rat hippocampus. Neurotoxicology 26(3): 417-26.
Dong J, Wang Y, Wang Y, Wei W, Min H, Song B, Xi Q, Teng W, Chen J. Iodine deficiency increases apoptosis and decreases synaptotagmin-1 and psd-95 in rat hippocampus. Nutritional neuroscience. 2013;16(3):135-141.
Gilbert, M. E. (2004). Alterations in synaptic transmission and plasticity in area CA1 of adult hippocampus following developmental hypothyroidism. Dev Brain Res 148(1): 11-8.
Gilbert ME. Impact of low-level thyroid hormone disruption induced by propylthiouracil on brain development and function. Toxicol Sci. 2011;124(2):432-445.
Gilbert, M. E. and C. Paczkowski (2003). "Propylthiouracil (PTU)-induced hypothyroidism in the developing rat impairs synaptic transmission and plasticity in the dentate gyrus of the adult hippocampus." Brain Res Dev Brain Res 145(1): 19-29.
Gilbert, M. E. and L. Sui (2006). "Dose-dependent reductions in spatial learning and synaptic function in the dentate gyrus of adult rats following developmental thyroid hormone insufficiency." Brain Res 1069(1): 10-22.
Gilbert ME, et al. Thyroid hormone insufficiency during brain development reduces parvalbumin immunoreactivity and inhibitory function in the hippocampus. Endocrinology 2007, 148(1), 92-102.
Gilbert, M. E. (2004). Alterations in synaptic transmission and plasticity in area CA1 of adult hippocampus following developmental hypothyroidism. Dev Brain Res 148(1): 11-8.
Gilbert ME, Ramos RL, McCloskey DP, Goodman JH. Subcortical band heterotopia in rat offspring following maternal hypothyroxinaemia: structural and functional characteristics. J Neuroendocrinol. 2014 Aug;26(8):528-41
Gilbert ME, Hedge JM, Valentín-Blasini L, Blount BC, Kannan K, Tietge J, Zoeller RT, Crofton KM, Jarrett JM, Fisher JW. An animal model of marginal iodine deficiency during development: the thyroid axis and neurodevelopmental outcome.
Toxicol Sci. 2013 Mar;132(1):177-95.
Madeira, MD, et al. Effects of hypothyroidism upon the granular layer of the dentate gyrus in male and female adult rats: a morphometric study. J Comp Neurol 1991, 314(1), 171-186.
Madeira, M. D., N. Sousa, et al. (1992). "Selective vulnerability of the hippocampal pyramidal neurons to hypothyroidism in male and female rats." J Comp Neurol 322(4): 501-18.
Opazo MC, Gianini A, Pancetti F, Azkcona G, Alarcón L, Lizana R, Noches V, Gonzalez PA, Marassi MP, Mora S, Rosenthal D, Eugenin E, Naranjo D, Bueno SM, Kalergis AM, Riedel CA (2008), Maternal hypothyroxinemia impairs spatial learning and synaptic nature and function in the offspring. Endocrinology 149:5097-5106.
Rami A, Patel AJ, Rabie A (1986) Thyroid hormone and development of the rat hippocampus: morphological alterations in granule and pyramidal cells. Neuroscience 19: 1217-1226.
Rami, A. and A. Rabie (1988). "Effect of thyroid deficiency on the development of glia in the hippocampal formation of the rat: an immunocytochemical study." Glia 1(5): 337-45.
Sánchez-Huerta K., Pacheco-Rosado J., Gilbert M.E. Adult Onset-Hypothyroidism: Alterations in Hippocampal Field Potentials in the Dentate Gyrus are Largely Associated with Anesthesia-Induced Hypothermia. Journal Neuroendocrinology, 2014
Vara H, et al. Thyroid hormone regulates neurotransmitter release in neonatal rat hippocampus. Neuroscience 2002, 110(1), 19-28.